Kinetic measurements of one enzymatic reaction
Bacillus licheniformis: beta-lactamase (EC 3.5.2.6).
  - forward direction; rate law Michaelis-Menten; recombinant; pH 8, 30 °C; kcat 112 s^-1, concentration(KCl) 0.4 M, Km((3-Hydroxymethyl)-phenoxymethylpenicillin) 0.0009 M
  - forward direction; rate law Michaelis-Menten; recombinant; pH 9, 30 °C; Km((3-Hydroxymethyl)-phenoxymethylpenicillin) 0.00028 M, concentration(KCl) 0.4 M, kcat 65 s^-1
Bacillus licheniformis: beta-lactamase (EC 3.5.2.6), penP (P00808). Source: The role of lysine-234 in beta-lactamase catalysis probed by site-directed mutagenesis (PMID 1974463).
  - forward direction
  values for wildtype, pH 8.0, 30.0 °C: Km((3-Hydroxymethyl)-phenoxymethylpenicillin) 0.0009 M, kcat((3-Hydroxymethyl)-phenoxymethylpenicillin) 112 s^-1
  values for wildtype, pH 9.0, 30.0 °C: Km((3-Hydroxymethyl)-phenoxymethylpenicillin) 0.00028 M, kcat((3-Hydroxymethyl)-phenoxymethylpenicillin) 65 s^-1
  values for mutant K234E, pH 4.0, 30.0 °C: Km((3-Hydroxymethyl)-phenoxymethylpenicillin) 0.0002 M, kcat((3-Hydroxymethyl)-phenoxymethylpenicillin) 0.5 s^-1
  values for mutant K234E, pH 5.0, 30.0 °C: Km((3-Hydroxymethyl)-phenoxymethylpenicillin) 0.0007 M, kcat((3-Hydroxymethyl)-phenoxymethylpenicillin) 4.1 s^-1
  values for mutant K234A, pH 5.0, 30.0 °C: Km((3-Hydroxymethyl)-phenoxymethylpenicillin) 0.0009 M, kcat((3-Hydroxymethyl)-phenoxymethylpenicillin) 8 s^-1
Escherichia coli: beta-lactamase (EC 3.5.2.6), ampC (P00811). Source: Catalytic mechanism of active-site serine beta-lactamases: role of the conserved hydroxy group of the Lys-Thr(Ser)-Gly triad (PMID 8042993).
  - forward direction
  - forward direction; rate law Michaelis-Menten; recombinant; kcat 11 ± 0.2 s^-1, kcat/Km((3-Hydroxymethyl)-phenoxymethylpenicillin) 4.9e+06 ± 1.7e+06 M^-1 s^-1, Km((3-Hydroxymethyl)-phenoxymethylpenicillin) 2.25e-06 ± 8e-07 M
Escherichia coli: beta-lactamase (EC 3.5.2.6), TEM-1 (Q6SJ61). Source: Catalytic mechanism of active-site serine beta-lactamases: role of the conserved hydroxy group of the Lys-Thr(Ser)-Gly triad (PMID 8042993).
  - forward direction; rate law Michaelis-Menten; recombinant; kcat/Km((3-Hydroxymethyl)-phenoxymethylpenicillin) 1.6e+05 ± 3e+04 M^-1 s^-1, kcat 285 ± 30 s^-1, Km((3-Hydroxymethyl)-phenoxymethylpenicillin) 0.0018 ± 0.00025 M
  - forward direction

Reaction: H2O + (3-Hydroxymethyl)-phenoxymethylpenicillin <-> Substituted beta-amino acid (SABIO-RK)